sema3b (ZFIN:ZDB-GENE-081105-78)
Organism: Danio rerio
Type: Gene Ontology causal activity model

Annotated activities:
- sema3b has neuropilin binding [PMID 31349972]